EC 4.1.1.84: D-dopachrome decarboxylase

Other names: D-dopachrome carboxy-lyase; D-dopachrome tautomerase; D-tautomerase; phenylpyruvate tautomerase II
Class: Lyases (EC 4.-.-.-) > Carbon-carbon lyases (EC 4.1.-.-) > Carboxy-lyases (EC 4.1.1.-)
Reaction catalysed:
- D-dopachrome + H(+) = 5,6-dihydroxyindole + CO2
Rhea reactions: D-dopachrome + H(+) = 5,6-dihydroxyindole + CO2 (RHEA:18441)
Comments:
- Specific for D-dopachrome as substrate.
- L-dopachrome, L- or D-alpha-methyldopachrome and dopaminochrome do not act as substrates (see also EC 5.3.3.12).

Swiss-Prot proteins (8 in 7 organisms):
- Bos taurus (Bovine): DDT (A5PK65)
- Gallus gallus (Chicken): DDT (Q5ZMG0)
- Homo sapiens (Human): DDT (P30046)
- Mus musculus (Mouse): Ddt (O35215)
- Rattus norvegicus (Rat): Ddt (P80254)
- Xenopus laevis (African clawed frog): ddt-a (Q68FI3), ddt-b (Q640C5)
- Xenopus tropicalis (Western clawed frog) (Silurana tropicalis): ddt (Q28J83)
